L-arginine biosynthesis II (acetyl cycle)

Organism: Saccharomyces cerevisiae S288C
Source: YeastPathways SGD 22.5

Identifier: ARGSYNBSUB-PWY
Pathway class: L-arginine Biosynthesis
Linked pathways: L-glutamate -> glutamate biosynthesis from ammonia -> L-glutamate biosynthesis IV; carbamoyl phosphate -> de novo biosynthesis of pyrimidine ribonucleotides; L-arginine -> arginine degradation (aerobic) -> L-arginine degradation VI (arginase 2 pathway)
Key reactions: N-ACETYLTRANSFER-RXN; GLUTAMATE-N-ACETYLTRANSFERASE-RXN
Evidence: author statement, experimental
References: PMID 12603335, 11553611, 205532

Summary:
The first five steps of arginine biosynthesis in S. cerevisiae take place in the mitochondrion [PMID 11553611]. This part of the pathway is known as the acetylated derivatives cycle because the acetyl group that is added to L-glutamate in the first step of the pathway is recycled via N-acetylglutamate generated in the fifth step. The enzymes that catalyze the second and third steps are encoded by a single gene (ARG5,6) that is translated into a pre-protein which is imported into mitochondria and cleaved there to yield two enzymes, N-acetylglutamate kinase and N-acetylglutamyl-phosphate reductase [PMID 1649049]. These enzymes form a complex with each other and with N-acetylglutamate synthase, the first enzyme in the pathway, which may have implications for regulation of their activity [PMID 11553611]. The mitochondrial steps of the arginine biosynthesis pathway result in the formation of ornithine, which is exported to the cytoplasm by the transporter Ort1p [PMID 8798783]. In the cytoplasm, L-ornithine is converted to L-arginine in three reactions mediated by ornithine carbamoyltransferase, arginosuccinate synthase, and argininosuccinate lyase. Transcription of genes of the arginine biosynthetic pathway, as well as of other amino acid biosynthetic pathways, is activated by the transcription factor Gcn4p under conditions of amino acid starvation [PMID 11390663]. Transcription of ARG1, ARG3, ARG5,6, and ARG8 is also repressed in the presence of arginine by the ArgR/Mcm1p complex, which consists of Arg80p, Arg81p, Arg82p, and Mcm1p [PMID 14563547]. The transcriptional activator Gcn4p interacts with subunits of the ArgR/Mcm1p repressor, allowing for fine-tuning of transcriptional control in response to arginine availability [PMID 15289616].

General Background (from MetaCyc)

Arginine biosynthesis is notable for its complexity and variability at the genetic level, and by its connection with several other pathways, such as pyrimidine and polyamine biosynthesis, and certain degradative pathways. The initial steps of the arginine biosynthetic pathways proceed via N-acetylated intermediates. The presumed reason for this is that the acetylation prevents the spontaneous cyclization of glutamate derivatives, which leads to proline biosynthesis, thus keeping the two pathways separate ([PMID 12633501] and references therein).

About This Pathway (from MetaCyc)

The cyclic pathway for arginine biosynthesis has been demonstrated in many organisms, including the prokaryotes Bacillaceae, pseudomonads, cyanobacteria, photosynthetic bacteria and archaebacteria, as well as eukaryotic organisms such as Saccharomyces cerevisiae, Neurospora sp., and Chlamydomonas sp.

Organisms that employ this pathway possess the argJ gene, which encodes the enzyme ornithine acetyltransferase (OAT). OAT catalyzes the transfer of the acetyl group from N--acetyl-ornithine to glutamate, generating ornithine and N-acetyl-glutamate (NAG). Since the later is the substrate for another enzyme in this pathway, N-acetyl-glutamate kinase (encoded by argB), which catalyzes a previous step, this reaction effectively converts the otherwise linear pathway to a cyclical pathway [PMID 8025667]. While most of the NAG in these organisms is generated by OAT, some of it is still generated by N-acetyl-ornithine synthase (NAGS, EC 2.3.1.1, encoded by argA), which fulfils an anaplerotic (replenishment of pathway intermediates) role to replenish NAG that is lost due to degradation or cell division [PMID 12633501].

In some bacteria, such as Bacillus sp. [PMID 8473852], Nisseria gonorrhoeae [PMID 1339419], Thermotoga neapolitana [PMID 10931207] and in yeast (Saccharomyces cerevisiae) [PMID 9428669], OAT can have a dual enzymic function. In these organisms, either N-acetylornithine or acetyl-CoA can be used as acetyl donors for formation of NAG. argJ genes from such organisms can complement both argE and argA mutations in E. coli. However, these organisms still possess separate NAGS enzymes encoded by argA genes. The biological role of duplicate NAGS activity in these organisms remains to be elucidated [PMID 12633501].

Reaction steps:
1. L-glutamate + acetyl-CoA => H+ + N-acetyl-L-glutamate + coenzyme A (EC 2.3.1.1; N-ACETYLTRANSFER-RXN)
   enzyme: L-glutamate N-acetyltransferase, encoded by ARG7 (YMR062C)
   enzyme: acetylglutamate synthase, encoded by ARG2 (YJL071W)
2. N-acetyl-L-glutamate + ATP => N-acetylglutamyl-phosphate + ADP (EC 2.7.2.8; ACETYLGLUTKIN-RXN)
   enzyme: acetylglutamate kinase, gene not recorded
   follows step 5
3. H+ + N-acetylglutamyl-phosphate + NADPH => N-acetyl-L-glutamate 5-semialdehyde + NADP+ + phosphate (EC 1.2.1.38; N-ACETYLGLUTPREDUCT-RXN)
   enzyme: N-acetyl-γ-glutamyl-phosphate reductase, gene not recorded
4. N-acetyl-L-glutamate 5-semialdehyde + L-glutamate <=> 2-oxoglutarate + N-acetyl-L-ornithine (EC 2.6.1.11; ACETYLORNTRANSAM-RXN)
   enzyme: acetylornithine aminotransferase, encoded by ARG8 (YOL140W)
5. L-glutamate + N-acetyl-L-ornithine => N-acetyl-L-glutamate + L-ornithine (EC 2.3.1.35; GLUTAMATE-N-ACETYLTRANSFERASE-RXN)
   enzyme: acetylornithine acetyltransferase, encoded by ARG7 (YMR062C)
6. 2 ATP + L-glutamine + hydrogencarbonate + H2O => L-glutamate + carbamoyl phosphate + 2 ADP + phosphate + 2 H+ (EC 6.3.5.5; CARBPSYN-RXN)
   enzyme: carbamoyl-phosphate synthetase, gene not recorded (protein CPX-579); evidence: PMID 8626695
   enzyme: carbamoyl phosphate synthase, encoded by URA2 (YJL130C); inhibited by UTP (allosteric); evidence: experimental, PMID 9489999
7. L-ornithine + carbamoyl phosphate => H+ + L-citrulline + phosphate (EC 2.1.3.3; ORNCARBAMTRANSFER-RXN)
   enzyme: ornithine carbamoyltransferase, gene not recorded
   follows step 5
8. L-aspartate + L-citrulline + ATP => H+ + L-arginino-succinate + diphosphate + AMP (EC 6.3.4.5; ARGSUCCINSYN-RXN)
   enzyme: arginosuccinate synthetase, encoded by ARG1 (YOL058W)
9. L-arginino-succinate => L-arginine + fumarate (EC 4.3.2.1; ARGSUCCINLYA-RXN)
   enzyme: argininosuccinate lyase, encoded by ARG4 (YHR018C)

Genes (10): ARG7, ARG2, ARG8, URA2, ARG1, ARG4, ARG3, ARG56, CPA1, CPA2
